HLA recognition
Organism: Homo sapiens
Source: ICELLNET v2

Ligand -> receptor pairs (+ joins subunits):
HLA-E -> KLRD1+KLRC2 (PMID 15771571, 9486650)
HLA-E -> KLRD1+KLRC1 (PMID 15771571, 20567250, 11513152)
MICA -> KLRK1+HCST (PMID 10426993, 10426994)
MICB -> KLRK1+HCST (PMID 10426993, 10426994)
ULBP1 -> KLRK1+HCST (PMID 15771571, 11239445, 10426994)
ULBP2 -> KLRK1+HCST (PMID 15771571, 11239445, 10426994)
ULBP3 -> KLRK1+HCST (PMID 15771571, 11239445, 10426994)
RAET1E -> KLRK1+HCST (PMID 15771571, 12732206)
HLA-C -> CD160 (PMID 12486241)
HLA-G -> CD160 (PMID 16809620)
CEACAM5 -> CD1D (PMID 24104458)
HLA-F -> LILRB1 (PMID 11169396, 9285411, 9382880)
HLA-G -> LILRB1 (PMID 17056715, 19841038)
HLA-A -> LILRB1 (PMID 9285411, 9382880)
HLA-B -> LILRB1 (PMID 9285411, 9382880)
HLA-C -> LILRB1 (PMID 9285411, 9382880)
HLA-G -> LILRB2 (PMID 17056715)
CD1D -> LILRB2 (PMID 19124746)
SEMA4A -> LILRB2 (PMID 29467366)
HLA-F -> LILRB2 (PMID 11169396)
LAIR1 -> LILRB4 (PMID 19283782)
HLA-E -> VSIR (PMID 35922511)
HLA-F -> VSIR (PMID 35922511)

Ligand-side genes: CD1D (Antigen-presenting glycoprotein CD1d); CEACAM5 (Cell adhesion molecule CEACAM5); HLA-A (HLA class I histocompatibility antigen, A alpha chain); HLA-B (HLA class I histocompatibility antigen, B alpha chain); HLA-C (HLA class I histocompatibility antigen, C alpha chain); HLA-E (HLA class I histocompatibility antigen, alpha chain E); HLA-F (HLA class I histocompatibility antigen, alpha chain F); HLA-G (HLA class I histocompatibility antigen, alpha chain G); LAIR1 (Leukocyte-associated immunoglobulin-like receptor 1); MICA (MHC class I polypeptide-related sequence A); MICB (MHC class I polypeptide-related sequence B); RAET1E (Retinoic acid early transcript 1E); SEMA4A (Semaphorin-4A); ULBP1 (UL16-binding protein 1); ULBP2 (UL16-binding protein 2); ULBP3 (UL16-binding protein 3)
Receptor genes: CD160 (CD160 antigen); CD1D (Antigen-presenting glycoprotein CD1d); HCST (Hematopoietic cell signal transducer); KLRC1 (NKG2-A/NKG2-B type II integral membrane protein); KLRC2 (NKG2-C type II integral membrane protein); KLRD1 (Natural killer cells antigen CD94); KLRK1 (NKG2-D type II integral membrane protein); LILRB1 (Leukocyte immunoglobulin-like receptor subfamily B member 1); LILRB2 (Leukocyte immunoglobulin-like receptor subfamily B member 2); LILRB4 (Leukocyte immunoglobulin-like receptor subfamily B member 4); VSIR (V-type immunoglobulin domain-containing suppressor of T-cell activation)